Increase, Apoptosis leads to Decreased spermatogenesis
Key event relationship 2619, AOP-Wiki
Upstream event: Increase, Apoptosis
Downstream event: Decreased spermatogenesis

Part of:
- Ionizing radiation leads to reduced reproduction in Eisenia fetida via reduced spermatogenesis and cocoon hatchability (AOP 444)